SEL1L-HRD1 ERAD pathway: core components, cofactors, structural insights, and representative endogenous substrates
SEL1L-HRD1-mediated ERAD in mammals. Huilun Helen Wang, et al. Nat Cell Biol. 2025 Jul;27(7). PMC12392366, F2

(a) Schematic representation of the ERAD pathway. Major steps include: (1) recognition and recruitment of misfolded proteins to the ERAD machinery; (2) retrotranslocation of substrates across the ER membrane; (3) ubiquitination of substrates by the E3 ligase; (4) extraction of polyubiquitinated substrates by the ATPase VCP/p97/Cdc48; and (5) subsequent degradation by the 26S proteasome. (b) Schematic illustration of the mammalian SEL1L-HRD1 core complex and associated cofactors including OS9 and ERLEC1 (substrate adaptors), DERL (retrotranslocation facilitators), HERP1 and FAM8A1 (regulatory components), the E2 ubiquitin-conjugating enzyme UBE2J1, and AAA+-ATPase valosin-containing protein VCP/p97/Cdc48 complex. (c) Model of the yeast Hrd1-Hrd3 complex, which can exist in either monomeric or homo-dimeric configuration. (d) Cryo-electron microscope (cryo-EM) structure of the monomeric yeast Hrd1-Hrd3-Der1-Usa1 complex (PDB ID: 6VJZ). (e) Representative list of mammalian SEL1L-HRD1 ERAD substrates, including those linked to genetic mutations (indicated by *). Panels (a-c) created in BioRender

Text mining of the figure suggests these Homo sapiens genes: OS9, ERLEC1, UBE2J1, FAM8A1, VCP, EDEM1, ATF6, WNT5A, FUCA2, LPL, SHH, PLA2G12A, SIGMAR1, LEPR, MPL, PIGK, POMC, FAS, TGFBR1
